A KEGG ortholog group

## Pathways
  Biofilm formation - Pseudomonas aeruginosa (map02025)

## Functional classification
  Enzymes > 2. Transferases > 2.7  Transferring phosphorus-containing groups > 2.7.7  Nucleotidyltransferases > 2.7.7.65  this ortholog

The ortholog described above: diguanylate cyclase
KEGG ortholog K21019
Symbol: sadC
EC: 2.7.7.65

## Genes in model organisms
  Pseudomonas aeruginosa PAO1: PA4332

## Cross-references
  COG: COG2199
  GO: 0052621

## References
  Merritt JH et al. SadC reciprocally influences biofilm formation and swarming motility via modulation of exopolysaccharide production and flagellar function. J Bacteriol 189:8154-64 (2007) PMID:17586642
